MNXR199407: reaction in the MetaNetX namespace

Reaction: 5'-deoxy-5'-dimethylarsinoyl-adenosine + H(+) + L-methionine = S-adenosyl-L-methionine + dimethylarsinous acid
Mass and charge balanced.
Compounds:
- 5'-deoxy-5'-dimethylarsinoyl-adenosine (MNXM1132399; metacycM:CPD-23519), C12H18AsN5O4, charge 0, SMILES C[As](C)(=O)C[C@H]1O[C@@H](N2C=NC3=C(N)N=CN=C32)[C@H](O)[C@@H]1O
- H(+) (MNXM1; mnx:PROTON), H, charge 1, SMILES [H+]
- L-methionine (MNXM738804; chebi:57844), C5H11NO2S, charge 0, SMILES CSCC[C@H]([NH3+])C(=O)[O-]
- S-adenosyl-L-methionine (MNXM1363767; chebi:59789), C15H23N6O5S, charge 1, SMILES C[S+](CC[C@H]([NH3+])C(=O)[O-])C[C@H]1O[C@@H](N2C=NC3=C2N=CN=C3N)[C@H](O)[C@@H]1O
- dimethylarsinous acid (MNXM17303; chebi:23808), C2H7AsO, charge 0, SMILES C[As](C)O
EC numbers: 2.5.1

The same reaction in each source database:
- MetaCyc RXN-22584: S-adenosyl-L-methionine + dimethylarsinous acid => 5'-deoxy-5'-dimethylarsinoyl-adenosine + L-methionine + H+
